BioModels BIOMD0000000888: Unni2019 - Mathematical Modeling, Analysis, and Simulation of Tumor Dynamics with Drug Interventions

Organism: Homo sapiens
Publication: PMID 31687042
Annotated as: NCIT:C25218

Mathematical Modeling, Analysis, and Simulation of Tumor Dynamics with Drug Interventions Pranav Unni 1 and Padmanabhan Seshaiyer
Abstract Over the last few decades, there have been significant developments in theoretical, experimental, and clinical approaches to understand the dynamics of cancer cells and their interactions with the immune system. These have led to the development of important methods for cancer therapy including virotherapy, immunotherapy, chemotherapy, targeted drug therapy, and many others. Along with this, there have also been some developments on analytical and computational models to help provide insights into clinical observations. This work develops a new mathematical model that combines important interactions between tumor cells and cells in the immune systems including natural killer cells, dendritic cells, and cytotoxic CD8+ T cells combined with drug delivery to these cell sites. These interactions are described via a system of ordinary differential equations that are solved numerically. A stability analysis of this model is also performed to determine conditions for tumor-free equilibrium to be stable. We also study the influence of proliferation rates and drug interventions in the dynamics of all the cells involved. Another contribution is the development of a novel parameter estimation methodology to determine optimal parameters in the model that can reproduce a given dataset. Our results seem to suggest that the model employed is a robust candidate for studying the dynamics of tumor cells and it helps to provide the dynamic interactions between the tumor cells, immune system, and drug-response systems.

Compartments: compartment (size 1)

Species
- T: initial 100; NCIT:C98275
- N: initial 1; BTO:0000914
- D: initial 1; BTO:0002042
- L: initial 1; BTO:0000782

Reactions
1. Growth of tumor cell: (nothing) => T
   rate = compartment * Function_for_growth_of_tumor_cell(a, T, b)
   GO:0040007
2. Impact on the growth of tumor cell by dendritic cell, natural killer cell, CD8+ cell: T => (nothing)
   modifiers: N (raises the rate), D (raises the rate), L (raises the rate)
   rate = compartment * Function_for_impact_on_tumor_cell_growth(c_1, N, j, D, k, L, T)
   GO:0040007
3. Production of Natural killer cell: (nothing) => N
   modifier: T
   rate = compartment * Function_for_production_of_natural_killer_cell(s_1, g_1, N, T, h_1)
   NCIT:C25513
4. Removal of natural killer cell: N => (nothing)
   modifiers: T (raises the rate), D (raises the rate)
   rate = compartment * Function_for_removal_of_natural_killer_cell(c_2, T, d_1, D, N, e)
5. Formation of Dendritic cell: (nothing) => D
   rate = compartment * Function_for_formation_of_dendritic_cell(s_2)
   NCIT:C25513
6. Impact on the formation of dendritic cell: D => (nothing)
   modifiers: L, N, T
   rate = compartment * Function_for_the_impact_on_dendritic_cell_formation(f_1, L, d_2, N, d_3, T, D, g)
   NCIT:C25513
7. Formation of cytotoxic CD8+ T cell: (nothing) => L
   modifiers: D (raises the rate), T (raises the rate), N
   rate = compartment * Function_for_formation_of_cytotoxic_CD8__T_cell(f_2, D, T, r_1, N)
   NCIT:C25513
8. Removal of cytotoxic CD8+ T cell: L => (nothing)
   modifiers: T (raises the rate), N (raises the rate)
   rate = compartment * Function_for_removal_of_cytotoxic_CD8__T_cell(h, L, T, u, N, i)
   NCIT:C64914

Functions
- Function_for_impact_on_tumor_cell_growth(c_1, N, j, D, k, L, T) = (c_1 * N + j * D + k * L) * T
- Function_for_production_of_natural_killer_cell(s_1, g_1, N, T, h_1) = s_1 + g_1 * N * T * T / (h_1 + T * T)
- Function_for_formation_of_dendritic_cell(s_2) = s_2
- Function_for_removal_of_cytotoxic_CD8__T_cell(h, L, T, u, N, i) = h * L * T + u * N * L * L + i * L
- Function_for_removal_of_natural_killer_cell(c_2, T, d_1, D, N, e) = (c_2 * T + d_1 * D) * N + e * N
- Function_for_the_impact_on_dendritic_cell_formation(f_1, L, d_2, N, d_3, T, D, g) = (f_1 * L + d_2 * N - d_3 * T) * D - g * D
- Function_for_formation_of_cytotoxic_CD8__T_cell(f_2, D, T, r_1, N) = f_2 * D * T + r_1 * N * T
- Function_for_growth_of_tumor_cell(a, T, b) = a * T * (1 - b * T)

Parameters
a = 0.431; b = 2.17e-08; c_1 = 3.5e-06; c_2 = 1e-07; d_1 = 1e-06; d_2 = 4e-06; d_3 = 0.0001; e = 0.0412; f_1 = 1e-08; f_2 = 0.01; g = 0.024; h = 3.42e-10
i = 0.02; j = 1e-07; k = 1e-07; s_1 = 13000; s_2 = 480; u = 1.8e-08; r_1 = 0; g_1 = 0; h_1 = 0